MNXR146533: Thioguanine phosphoribosyltransferase

Reaction: 5-phospho-alpha-D-ribose 1-diphosphate + Thioguanine = diphosphate + 6-Thioguanosine monophosphate
Not balanced or not checked.
EC numbers: 2.4.2.8 (hypoxanthine phosphoribosyltransferase)

The same reaction in each source database:
- BiGG TGUAPRT (Thioguanine phosphoribosyltransferase): Diphosphate + 6-Thioguanosine monophosphate = 5-Phospho-alpha-D-ribose 1-diphosphate + Thioguanine
